Organism: Homo sapiens
Category: Metabolite Pathway / Drug Action

Compounds and other labels in the diagram:
Pimethixene

Pathway: Pimethixene Drug Metabolism Action Pathway (SMP0144973, PW146641)